Subunit: UGP2
Organism: Homo sapiens

Complexes listed under this subunit:
1. UGP2 x4 [PDB; PDB:4r7p, PDB:3r3i, PDB:3r2w]